DNA polymerase delta subunit 3 (gene POLD3, UniProt Q15054, HMDBP00952, locus 11q14); also called DNA polymerase delta subunit p66

Organism: Homo sapiens
Type: enzyme
Location: Nucleus
General function: Involved in protein binding
Specific function: Required for optimal DNA polymerase delta activity
Domains: CDC27 (PF09507)

Associated metabolites:
Deoxyadenosine triphosphate; dGTP; dCTP; Thymidine 5'-triphosphate

Gene Ontology:
Component: organelle; membrane-bounded organelle; intracellular membrane-bounded organelle; nucleus
Function: binding; protein binding
Process: metabolic process; macromolecule metabolic process; cellular macromolecule metabolic process; dna metabolic process; dna replication

References:
PMID 14702039, PMID 18669648, PMID 19690332, PMID 18691976, PMID 19369195, PMID 17081983, PMID 19413330, PMID 19007248, PMID 7584026, PMID 10219083, PMID 10852724, PMID 16510448